# PRKAA2-PRKAB2-PRKAG3 complex

Organism: Homo sapiens
Source: CORUM
Cell line: skeletal muscle cells
Purification: coimmunoprecipitation
Reference: PMID 17038425

Subunits (3):
- PRKAA2 (protein kinase AMP-activated catalytic subunit alpha 2): 5'-AMP-activated protein kinase catalytic subunit alpha-2
- PRKAG3 (protein kinase AMP-activated non-catalytic subunit gamma 3): 5'-AMP-activated protein kinase subunit gamma-3
- PRKAB2 (protein kinase AMP-activated non-catalytic subunit beta 2): 5'-AMP-activated protein kinase subunit beta-2

Synonyms: AMPK alpha2-beta2-gamma3 complex
Functions: AMP-activated protein kinase activity; skeletal muscle adaptation
